NOD2: innate immunity interactions
Curated in InnateDB. Organism: Homo sapiens.

CAD physically associates with NOD2 (physical association). anti bait coimmunoprecipitation, epithelial cell, colorectal cancer cell line, PMID 22387394
ERBB2IP physically associates with NOD2 (physical association). anti bait coimmunoprecipitation, monocyte, peripheral blood, PMID 18684957
NOD2 and RAC1 physically associate with ERBB2IP (physical association). anti bait coimmunoprecipitation, monocyte, peripheral blood, PMID 18684957
NOD2 physically associates with ARHGEF7 (physical association). anti bait coimmunoprecipitation, monocyte, peripheral blood, PMID 18684957
NOD2 physically associates with RAC1 (physical association). anti bait coimmunoprecipitation, monocyte, peripheral blood, PMID 18684957
NOD2 physically associates with TRIM27 (physical association). anti tag coimmunoprecipitation, epithelial cell, embryonic kidney cell line, PMID 22829933
SQSTM1 physically associates with NOD2 (physical association). anti tag coimmunoprecipitation, epithelial cell, embryonic kidney cell line, PMID 23437331